Organism: Mus musculus
Source: miRTarBase
Content: experimentally tested microRNA to target interactions; genes are those of the organism named

Weak evidence from HITS-CLIP聽, PMID 24038734 (2):
- Zswim1 (zinc finger SWIM-type containing 1)
- Socs6 (suppressor of cytokine signaling 6)

microRNA: hsa-miR-1293
